Organism: Homo sapiens
Source: PhosphoSitePlus regulatory sites

Modified sites with a known effect (2):
- Y640 phosphorylation: RVSSLVLyIILIYAM | function: activity, induced | PMID 33664059
- Y645 phosphorylation: VLYIILIyAMKKKYQ | domain TM | function: activity, induced | PMID 33664059

Protein: SLCO1B1 (solute carrier organic anion transporter family member 1B1)
Protein type: Membrane protein, integral; Membrane protein, multi-pass; Transporter; Transporter, SLC family
UniProt: Q9Y6L6
